Possible Homo sapiens genes, matched automatically to the figure's text: HBS1L, FSCN1, ACO1, TERF1

Caption: The expression of SNL1 and SNL2 increases gradually during embryo development and seed maturation causing a decrease in acetylation level of ABA hydrolysis genes (CYP707A1 and CYP707A2) and some ethylene pathway genes (ACO1 and ACO4). This promotes ABA signalling and represses ethylene signalling leading to the establishment of seed dormancy. During imbibition of after-ripened seeds, the expression of SNL1 and SNL2 declines, causing an increase in acetylation levels of auxin pathway genes (for example, AUX1). Subsequent activation of their transcription leads to increased auxin levels and signalling, followed by enhanced cell division promoting seed germination.
Paper: Arabidopsis seed germination speed is controlled by SNL histone deacetylase-binding factor-mediated regulation of AUX1. Zhi Wang, et al. Nat Commun. 2016;7:13412. PMC5114640, Figure 9
Pathway figure: Arabidopsis seed germination speed is controlled by SNL histone deacetylase-binding factor-mediated regulation of AUX1
